Pathway figure: Lignan biosynthetic pathway in Sesamum indicum.Identified enzymes are indicated in black boxes
Paper: (+)‐Sesamin‐oxidising CYP92B14 shapes specialised lignan metabolism in sesame. Erisa Harada, et al. Plant J. 2020 Nov;104(4):1117-1128. PMC7756453, Figure 1

Caption: Lignan biosynthetic pathway in Sesamum indicum.Identified enzymes are indicated in black boxes. A dashed arrow indicates the possible route catalysed by putative dirigent protein (DIR) and oxide (Ox.). SiCYP92B14 is a pivotal enzyme that allocates the substrate (+)‐sesamin to (+)‐sesamolin and (+)‐sesaminol through three separate paths via either direct oxidation (path a) or oxidative rearrangement of α‐oxy‐substituted aryl groups (ORA; paths b and c). I, II and III; intermediate compounds. Atom labels ‘X’ represent either hydrogen ‘H’ or chemically introduced deuterium ‘D’ as identified in Murata et al. ().
